GSK3B/beta-catenin signaling pathway
Organism: Homo sapiens
Source: CPAD, pathway

Members (2):
1. ARRB1, UNC119